Organism: Homo sapiens
Source: DisGeNet, disease

Members (99):
1. ABAT, ABCC2, ACAT1, ACHE, ADORA2A, ADRA1B, AGT, ALAD, ALPL, APEX1, APOE, ATP7A, BCHE, BDNF, CAT, CCK, CDKL5, CHAT, CHRM1, CHRNA3, CHRNA4, CHRNA5, CHRNA7, CHRNB4, CLU, CNNM2, CNR1, CRH, CYP11A1, DRD1, DRD2, DRD3, FAAH, FGF2, FOS, FOXG1, GABRA5, GAD2, GAMT, GHRL, GNB3, GRIK1, HCN1, HTR1A, HTR1B, IDH2, IFNB1, IL1B, IL6, IMPA1
2. INS, KCNA2, KCNJ11, KCNQ2, LEP, LETM1, MECP2, MIB1, MPDZ, MT3, NGF, NGFR, NOS1, NOS2, NPY, NRP2, OPRK1, OPRM1, OXT, PAM, PDYN, PIGM, PLPPR1, PNKP, POLG, POMC, PRKCD, PTGS2, PVALB, RBFOX1, REST, SIGMAR1, SLC12A5, SLC17A7, SLC1A1, SLC2A1, SLC30A1, SLC6A1, SLC6A2, SLC8A1, SLC8A3, SOD2, SST, SSTR2, SYN2, TCF4, TRH, TSC1, TSC2

Category: Seizures, Sensory